Formation of putrescine from agmatine: reactions of human microbiome metabolites

Source: MiMeDB, the Microbial Metabolites Database

Reactions (main precursor => main product)
Agmatine => Urea; enzyme: Agmatinase; found in 1 microbe, among them Escherichia coli; source PathBank